# PKM (pyruvate kinase M1/2)

Organism: Homo sapiens
Source: iPTMnet

Substrates (phosphorylation sites) (2):
- STAT3 (signal transducer and activator of transcription 3): Y705 (SIGNOR); PMID 22306293
- SNAP23 (synaptosome associated protein 23): S95 (RLIMS-P); PMID 28067230
